Reaction: 4,5alpha-dihydrocortisone:NADP+ delta4-oxidoreductase
KEGG reaction R02892

[Equation]
4,5alpha-Dihydrocortisone + NADP+ <=> Cortisone + NADPH + H+

[Compounds]
  NADPH (C00005, C21H30N7O17P3)
  NADP+ (C00006, C21H29N7O17P3)
  H+ (C00080, H)
  Cortisone (C00762, C21H28O5)
  4,5alpha-Dihydrocortisone (C03588, C21H30O5)

[Substrate-product pairs]
  NADPH / NADP+ (RC00001)
  Cortisone / 4,5alpha-Dihydrocortisone (RC00145)

[Enzymes]
  1.3.1.31 2-enoate reductase (EC 1.3.1.22)
